Organism: Corynebacteriaceae
Source: RegPrecise 3
Regulator type: Transcription factor
Regulation mode: activator
Genomes: Corynebacterium efficiens YS-314 (2 genes); Corynebacterium glutamicum ATCC 13032 (2 genes); Corynebacterium jeikeium K411 (3 genes); Corynebacterium urealyticum DSM 7109 (2 genes); Corynebacterium kroppenstedtii DSM 44385 (2 genes)
Most common sites: TTGCGCTCGTTCTGCAA, TTGCGCTCGTTGTGCAA, TTGCACAAGTCTTGCAA, TTGCATAGTCTCTGCAA, CTGCCTATTTCTTGCTA

Regulated gene orthologs, most conserved first:
- cg1054 (Predicted drug exporter): 5 of 5 genomes (CE0986, cg1054, jk1499, cur_1489, ckrop_0536)
- cg1053 (Predicted drug resistance transcriptional regulator, TetR family): 5 of 5 genomes (CE0985, cg1053, jk1500, cur_1490, ckrop_0535)

Regulog: Cg1053 - Corynebacteriaceae
Biological process: Multidrug resistance
Regulator family: TetR
